# hsa-miR-16-5p

Organism: Mus musculus
Source: miRTarBase
Content: experimentally tested microRNA to target interactions; genes are those of the organism named

Repressed targets with strong evidence (1):
- Tnf (tumor necrosis factor): Luciferase reporter assay, qRT-PCR (site CUUAUGUUUAAAACAAAAUAUUUAUCUAACCCAAUUGUCUUAAU, UGAUUAUGUUUUUUAAAAUAUUUAUCUGAUVAAGUUGUCUAAAC); PMID 26073885

Weak evidence from HITS-CLIP聽, PMID 24038734 (4):
- Pdcd1 (programmed cell death 1)
- Cask (calcium/calmodulin dependent serine protein kinase)
- Npepps (aminopeptidase puromycin sensitive)
- Dmpk (dystrophia myotonica-protein kinase)
